thiamine phosphate formation from pyrithiamine and oxythiamine (yeast) (MetaCyc pathway; reactions matched in BKMS-react)

- pyridoxal kinase (EC 2.7.1.35) [Homo sapiens PDXK; Mus musculus Pdxk; Saccharomyces cerevisiae S288C BUD16, BUD17; Escherichia coli K-12 pdxK, pdxY; Arabidopsis thaliana PK; Bacillus subtilis subsp. subtilis str. 168 pdxK]; hydroxymethylpyrimidine kinase (EC 2.7.1.49) [Saccharomyces cerevisiae S288C THI20, THI21; Escherichia coli K-12 thiD; Arabidopsis thaliana TH1; Bacillus subtilis subsp. subtilis str. 168 thiD]; phosphooxymethylpyrimidine kinase (EC 2.7.4.7) [Saccharomyces cerevisiae S288C THI20, THI21; Escherichia coli K-12 thiD; Bacillus subtilis subsp. subtilis str. 168 thiD]: ATP + 4-amino-5-hydroxymethyl-2-methylpyrimidine = ADP + 4-amino-2-methyl-5-(phosphooxymethyl)pyrimidine
   note: natural substrates
   ids: KEGG R03471; MetaCyc OHMETPYRKIN-RXN; SABIO-RK 3265; BRENDA BR47783
- hydroxyethylthiazole kinase (EC 2.7.1.50) [Saccharomyces cerevisiae S288C THI6; Escherichia coli K-12 thiM; Arabidopsis thaliana THIM; Bacillus subtilis subsp. subtilis str. 168 thiM]: ATP + 4-methyl-5-(2-hydroxyethyl)thiazole = ADP + 4-methyl-5-(2-phosphooxyethyl)thiazole
   note: natural substrates
   ids: KEGG R04448; MetaCyc THIAZOLSYN3-RXN; BRENDA BR47785
-  (EC 3.5.99): pyrithiamine + H2O + oxidized electron carrier = 4-amino-2-methyl-5-pyrimidinemethanol + 2-(2-methylpyridin-3-yl)ethanol + reduced two electron carrier
   note: natural substrates, generic
   ids: MetaCyc RXN-14857
-  (EC 3.5.99): oxythiamine + H2O = 5-(2-hydroxyethyl)-4-methylthiazole + 5-(hydroxymethyl)-2-methyl-4(1H)-pyrimidinone + H+
   note: natural substrates
   ids: MetaCyc RXN-14858
- hydroxymethylpyrimidine kinase (EC 2.7.1.49) [Saccharomyces cerevisiae S288C THI20, THI21; Escherichia coli K-12 thiD; Arabidopsis thaliana TH1; Bacillus subtilis subsp. subtilis str. 168 thiD]; phosphooxymethylpyrimidine kinase (EC 2.7.4.7) [Saccharomyces cerevisiae S288C THI20, THI21; Escherichia coli K-12 thiD; Bacillus subtilis subsp. subtilis str. 168 thiD]: ATP + 4-amino-2-methyl-5-(phosphooxymethyl)pyrimidine = ADP + 4-amino-2-methyl-5-(diphosphooxymethyl)pyrimidine
   note: natural substrates
   ids: KEGG R04509; MetaCyc PYRIMSYN3-RXN; BRENDA BR48075
- thiamine phosphate synthase (EC 2.5.1.3) [Saccharomyces cerevisiae S288C THI6; Escherichia coli K-12 thiE; Arabidopsis thaliana TH1; Bacillus subtilis subsp. subtilis str. 168 thiE]: 4-amino-2-methyl-5-(diphosphooxymethyl)pyrimidine + 4-methyl-5-(2-phosphooxyethyl)thiazole = diphosphate + thiamine phosphate
   note: natural substrates
   ids: KEGG R03223; MetaCyc THI-P-SYN-RXN; SABIO-RK 3049; BRENDA BR51526
Gene names in square brackets are Swiss-Prot proteins with that EC number.